Curated chemical-gene interactions, Comparative Toxicogenomics Database
Organism: Bos taurus

The compound results in decreased expression of mRNA:
- ABCD1, ABCG5, ABHD10, ABHD18, ABI3BP, ABR, ACAD9, ACADS, ACIN1, ACTA1, ACTG1, ADAL, ADCYAP1R1, AEBP2, AFF3, AFG2B, AGPAT4, AKAP1, AKIRIN2, ALDH1L2, ALLC, AMER1, ANG2, ANKMY2, ANKRD10, APC, APLNR, ARCN1, AREL1, ARFRP1, ARID3A, ARIH2, ARMC10, ARSG, ART3, ASAP2, ATF1, ATP11A, ATP6V0A2, ATP6V0C, ATP6V1B2, ATP8, AURKB, AVL9, B3GNT2, BAG4, BLOC1S2, BMERB1, BMP15, BRCA2, BRCC3, BTG4, BTNL9, C10H14ORF93, C13H20ORF141, C19H17ORF50, C29H11ORF24, C4H7ORF57, CACNA1A, CACNG4, CALB1, CALHM3, CAPN11, CASP9, CBL, CCAR2, CCDC125, CCDC15, CCDC186, CCDC3, CCDC77, CCSER2, CD3D, CD3G, CD47, CD52, CD58, CDH23, CDH3, CDH4, CDK12, CDK3, CDSN, CENPL, CHRM4, CHURC1, CIB1, CIB4, CILK1, CLIC1, CLPB, CLSPN, CLTC, CMTR1, CMYA5, CNBP, CNKSR2, CNPY1, CNTN4, COL16A1, COL20A1, COLQ, COQ5, CRLS1, CRMP1, CSNK1A1, CTPS2, CYTH3, CYTL1, DAP3, DCBLD2, DCP2, DCTN3, DDHD1, DDR1, DDR2, DDX19B, DDX3X, DDX41, DECR2, DEFB, DEFB122, DENND2D, DEPDC1, DEPP1, DGCR2, DGKI, DLG1, DMTF1, DNAJC13, DNAJC16, DOCK10, DPH3, DSTYK, ECT2, EGFR, EGLN3, EIF4E, EIF4E2, EIF4G3, ELMOD2, ELOVL7, EMX1, ENOX1, EPHA1, EPO, EPS8, ERMP1, ERN2, ETV1 (PMID 31059758)
- EXTL1, FAM127A, FAM210B, FAM212A, FAM64A, FANCM, FASTKD3, FNDC3B, FOXC2, FRMD5, FXN, FXR2, FXYD2, FYB2, G6PC3, GABRA3, GABRA4, GAREM, GCGR, GGT6, GH1, GJA1, GLT8D2, GNAI3, GNB1, GNB5, GNG4, GOSR2, GPATCH8, GPD2, GPN3, GPR182, GPR37, GPRASP2, GPRC5C, GPSM2, GRID1, GRK5, GRM7, GSDMA, GTDC1, GYG2, H2BC17, HAUS8, HBQ1, HCRTR2, HDAC3, HDAC8, HEATR4, HECTD3, HERC2, HMMR, HMX2, HOATZ, HOGA1, HOMER3, HPX, HS6ST1, HSD17B1, HSPA9, HTRA2, HYCC2, IDH3A, IFT172, IGSF23, IGSF9, IKBKAP, IKZF2, IL13RA1, IL1R1, IL1RL2, IL20RA, IL6, ILDR2, IMPA2, INKA2, INPP1, INPP4A, INPP5D, INTS2, INTS4, INTS8, IQCJ, IRX3, ITGA6, KATNB1, KBTBD8, KCNK3, KCNU1, KCTD15, KIF20A, KIF5A, KIRREL3, KLHDC3, KLHDC7B, KLHL12, KLK12, KNDC1, KPNA7, LAMA3, LAMP2, LAP3, LATS1, LHX3, LMBRD2, LPO, LRBA, LRCH3, LRRC1, LRRC49, LSM11, LSP1, LY6D, LY6G5B, LYN, MAGEB16, MAN1C1, MAP1LC3B, MAP3K12, MAP7D3, MAPK6, MAPRE1, MAST2, MBIP, MCF2, MDH1, MDM1, MED13, MEF2D, METTL26, MFAP3L, MGAT5, MIER2, MLST8, MMD2, MOSPD2, MRPL34, MRPS24, MRPS33, MSANTD1, MSC, MTA2, MTHFD2, MTMR2, MUC15, MUC20, MYBL1, MYLK3, MYO19, MYO9A (PMID 31059758)
- NAA40, NAGA, NAMPT, NAP1L1, NAPA, NCF2, NCKIPSD, ND4L, ND5, NEB, NEFL, NF1, NFE2L1, NIPAL2, NLRP10, NLRP14, NOP2, NOTCH1, NRDC, NRIP2, NRN1, NSMF, NTSR2, NUBPL, NUFIP1, NUP98, NVL, NXPH1, NYAP2, OR10V1, ORAI1, OSBPL3, OSBPL9, OSTM1, OTP, OVOL1, OXA1L, PACSIN1, PAFAH1B1, PAK1, PATL2, PCGF2, PCOLCE2, PCSK5, PDIA5, PDS5A, PEX14, PFAS, PFN3, PI16, PIAS1, PICALM, PICK1, PIGW, PIK3CA, PIK3R5, PLA2G2E, PLA2G4A, PLEKHB2, PLSCR2, PLTP, PNP, PNPLA1, POC1A, POGLUT3, POLA1, POLR3G, POP7, PPEF1, PPP1R15B, PPP1R18, PPP2CB, PPP2R2A, PPP3R1, PRAME, PRDM2, PRDM9, PRR14L, PSMA4, PSMD10, PTP4A1, PTRF, PTX4, PVRIG, RAB18, RAB39B, RAB8B, RAB9B, RALYL, RAPGEF4, RASGRF1, RBM4B, RECQL, RELL1, RFC5, RFFL, RFX6, RFXAP, RGMB, RIBC2, RNF6, RPGRIP1, RPL3, RPL32, RRN3, RRP12, RUBCNL, RUNX2, RWDD2B, RXRB, SARS2, SBF2, SCLT1, SCN4A, SEC14L2, SEC16B, SEC61A2, SEC62, SENP3, SERAC1, SERINC1, SERPINE1, SF3B3, SFXN3, SGCD, SGMS1, SGMS2, SHMT1, SIL1, SKP2, SLAIN1, SLC12A3, SLC16A3, SLC16A7, SLC18A2, SLC19A2, SLC22A16, SLC22A6, SLC23A1, SLC25A15, SLC28A3, SLC35B4, SLC35F5, SLC36A2, SLC36A4, SLC39A5, SLC52A2, SLC7A10, SLIT1, SMARCAD1 (PMID 31059758)
- SMARCAL1, SMPD1, SNCB, SNORD116, SNPH, SNX4, SORBS3, SORCS3, SP4, SPCS2, SPIN1, SQOR, SRSF11, SSC4D, SSNA1, STAM2, STAT3, STIM1, STIP1, STMN4, STRA8, STX5, SUDS3, SUZ12, SV2A, SYCE1, TAB2, TADA1, TAF9B, TAP, TAP1, TBC1D15, TBC1D9B, TBCEL, TCAF2, TCF12, TDRD6, TFB1M, TIGIT, TIMM22, TIMM9, TLK2, TMED10, TMED2, TMED9, TMEM117, TMEM120B, TMEM165, TMEM169, TMEM19, TMEM245, TMEM62, TMEM64, TMEM82, TNFRSF18, TOMM20, TP53INP2, TPI1, TRAPPC2, TRAV3, TRIM21, TRIM27, TRIM77, TRMT10B, TRMT12, TRNT1, TSGA10IP, TSPYL1, TTC16, TTC19, TTC9, TTC9B, TUBAL3, TUBGCP5, TXNIP, UBTD2, UHMK1, UHRF2, UNKL, UPK1B, USH1C, USP11, USP24, USP25, USP28, USP3, USP33, USP37, USP45, USP46, UTS2R, VEPH1, WASF1, WASHC5, WDR31, WDR46, WDR47, WDSUB1, WEE2, WLS, XKR8, XKRX, XRCC6, YAE1D1, ZAR1L, ZBTB10, ZBTB44, ZFC3H1, ZFPM2, ZMIZ2, ZMYM3, ZMYND10, ZNF2, ZNF274, ZNF281, ZNF34, ZNF341, ZNF420, ZNF507, ZNF512, ZNF581, ZNF628, ZNF689, ZNF705A, ZNF839, ZP3, ZSCAN9 (PMID 31059758)
- AR, BCL2, CTNNB1, FZD7, LEF1, TCF3 (PMID 24658443)
- ASAH1, CCNA2, POU5F1 (PMID 22956148)
- ATP5F1B, CYC1, SOX2 (PMID 27989758)

The compound results in increased expression of mRNA:
- ADH6, AKAP8, AKT1S1, ALPL, ANKRD52, APOE, APPL2, ASF1B, BLCAP, CA4, CACNA2D2, CAMK2G, CAPRIN1, CARD19, CASP6, CAV1, CD8B, COL1A2, CRIPTO, CYB5R1, DCXR, DDX56, DGKA, DNAJA2, ESRRB, ETV5, FKBP2, FLRT3, FLT3, FTSJ1, GCA, GDF5, GGNBP1, GJB4, GPC1, GRIN1, GSPT1, GTF2H2, H2AJ, H2BC3, HIGD2A, HSD3B7, HSPB8, IFT140, ITM2C, KCNIP2, KCNK9, KLC2, KLHDC7A, KLRC1, LDLRAD2, LGALS4, LIMA1, LIMK1, LINGO4, LTB4R, LY6G6E, MCUB, MRPL38, MRPS17, MTTP, NAA38, NANOG, NCAPH, PCMT1, PDGFRA, PELI1, PHF12, PHOSPHO1, PIANP, PPP2R1A, PRAP1, PRP, PSMB6, PTGES2, PTTG1, PYCR3, REG3G, REXO2, RNGTT, RPA3, RRAD, RSRP1, SCD, SDC4, SERPINA5, SLC12A5, SLC27A4, SLC38A7, SLC7A7, SMIM5, SNORA21, SNORA43, SNORA9, SNORC, SOX10, SPAG8, SPC24, SPTSSA, TAPBP, TBC1D1, TBC1D2B, TGS1, THAP11, THYN1, TMBIM6, TNP1, TRIM38, TRIP6, TRPM4, TTC33, UGT1A6, UPP1, VAMP5, XPO1, ZBTB18, ZDHHC12, ZMYM1, ZNF800 (PMID 31059758)
- BAX, CDKN1A, GSK3B (PMID 24658443)
- DNMT3B (PMID 27989758)

The compound affects the expression of mRNA:
- MICU1, MRRF, PCYT2, USP9Y (PMID 31059758)

The compound affects the expression of:
- ATP5F1B, COX1, CYC1 (PMID 25900598)

The compound results in increased activity of protein:
- CASP3 (PMID 24658443)

The compound results in decreased expression of protein:
- CDKN1A (PMID 24658443)

Interactions in context:
- FZD7 protein inhibits the reaction [the compound results in decreased expression of AR mRNA] (PMID 24658443)
- [the compound co-treated with Estradiol] results in increased expression of ATP5F1B mRNA (PMID 27989758)
- [the compound co-treated with Estradiol] affects the expression of COX1 mRNA (PMID 27989758)
- FZD7 protein inhibits the reaction [the compound results in decreased expression of CTNNB1 mRNA] (PMID 24658443)
- [the compound co-treated with Estradiol] results in increased expression of CYC1 mRNA (PMID 27989758)
- [the compound co-treated with Estradiol] results in increased expression of DNMT3B mRNA (PMID 27989758)
- FZD7 protein inhibits the reaction [the compound results in increased expression of GSK3B mRNA] (PMID 24658443)
- FZD7 protein inhibits the reaction [the compound results in increased expression of LEF1 mRNA] (PMID 24658443)
- FZD7 protein inhibits the reaction [the compound results in increased expression of TCF3 mRNA] (PMID 24658443)
- [the compound co-treated with Estradiol] affects the expression of SOX2 mRNA (PMID 27989758)

Effects on cell and tissue processes:
- CDKN1A protein affects the reaction [the compound results in increased apoptotic process], in Induced Pluripotent Stem Cells (PMID 24658443)
- CDKN1A protein affects the reaction [the compound results in increased apoptotic process], in Testis, Cells, Cultured (PMID 24658443)
- FZD7 protein inhibits the reaction [the compound results in increased apoptotic process], in Induced Pluripotent Stem Cells (PMID 24658443)
- the compound results in increased apoptotic process, in Induced Pluripotent Stem Cells (PMID 24658443)
- the compound results in increased apoptotic process, in Testis, Cells, Cultured (PMID 24658443)
- the compound results in decreased blastocyst formation, in Ovarian Follicle (PMID 27989758)
- the compound results in decreased embryonic cleavage, in Ovarian Follicle (PMID 27989758)
- 1,3-dihydro-1-(1-((4-(6-phenyl-1H-imidazo(4,5-g)quinoxalin-7-yl)phenyl)methyl)-4-piperidinyl)-2H-benzimidazol-2-one inhibits the reaction [INS protein promotes the reaction [[the compound results in increased glucose import] which results in increased uptake of Deoxyglucose]], in 3T3-L1 Cells, Adipocytes (PMID 31009676)
- 1,3-dihydro-1-(1-((4-(6-phenyl-1H-imidazo(4,5-g)quinoxalin-7-yl)phenyl)methyl)-4-piperidinyl)-2H-benzimidazol-2-one inhibits the reaction [the compound promotes the reaction [INS protein results in increased glucose import]], in 3T3-L1 Cells, Adipocytes (PMID 31009676)
- 2-(4-morpholinyl)-8-phenyl-4H-1-benzopyran-4-one inhibits the reaction [INS protein promotes the reaction [[the compound results in increased glucose import] which results in increased uptake of Deoxyglucose]], in 3T3-L1 Cells, Adipocytes (PMID 31009676)
- 2-(4-morpholinyl)-8-phenyl-4H-1-benzopyran-4-one inhibits the reaction [the compound promotes the reaction [INS protein results in increased glucose import]], in 3T3-L1 Cells, Adipocytes (PMID 31009676)
- INS protein promotes the reaction [[the compound results in increased glucose import] which results in increased uptake of Deoxyglucose], in 3T3-L1 Cells, Adipocytes (PMID 31009676)
- the compound promotes the reaction [INS protein results in increased glucose import], in 3T3-L1 Cells, Adipocytes (PMID 31009676)
- the compound promotes the reaction [[INS protein results in increased glucose import] which results in increased import of Deoxyglucose], in 3T3-L1 Cells, Adipocytes (PMID 31009676)
- the compound results in increased reactive oxygen species metabolic process, in Oocytes (PMID 25900598)

Compound: mono-(2-ethylhexyl)phthalate (MeSH C016599)
